regulation of target gene expression by AP-1 ( IL-1 signaling pathway (through JNK cascade) )
Source: INOH, through Pathway Commons. Organism: Homo sapiens.
The pairs below are inferred automatically from reactions and complexes. Any citations are for those, not for the pair itself. Where INOH names a whole class, such as kinases, every member is listed, tested or not.

Relations between its molecules:
Found in complexes with one another: NFKB1, RELA [PMID 9556555, 9738011, 11973130, 12620219, 12972430, 14707079 and 3 more].

Genes (2): NFKB1, RELA